sarcophytolide
Chlorocebus aethiops, Comparative Toxicogenomics Database, MeSH C117040

Effects on cell and tissue processes:
- sarcophytolide results in decreased cellular metabolic process, in Kidney, Fibroblasts, Cell Line (PMID 24689276)
